Organism: Homo sapiens
EC: 2.7.11.30

Function:
On ligand binding, forms a receptor complex consisting of two type II and two type I transmembrane serine/threonine kinases. Type II receptors phosphorylate and activate type I receptors which autophosphorylate, then bind and activate SMAD transcriptional regulators. Receptor for TGF-beta

Enzyme or complex: TGF-beta-receptor type II homodimer complex (TGF-beta receptor type-2, TGFBR2, UniProt P37173)